An enzyme

Reaction:
  L-alanine + oxomalonate = pyruvate + aminomalonate

Reactions in KEGG:
  Pyruvate + Aminomalonate <=> L-Alanine + Oxomalonate (R02970)

Substrates:
  L-alanine; oxomalonate

Products:
  pyruvate; aminomalonate

This enzyme is alanine---oxomalonate transaminase.
EC 2.6.1.47
Class: Transferases > Transferring nitrogenous groups > Transaminases
Systematic name: L-alanine:oxomalonate aminotransferase
Also called: alanine-oxomalonate aminotransferase; L-alanine-ketomalonate transaminase; alanine-ketomalonate (mesoxalate) transaminase

Comment:
  A pyridoxal-phosphate protein.

History:
  EC 2.6.1.47 created 1972

References:
  NAGAYAMA H et al. Enzymatic formation of aminomalonic acid from ketomalonic acid. Nature 181:417-8 (1958) PMID:13504217
